Survey of Genes Involved in Biosynthesis, Transport, and Signaling of Phytohormones with Focus on Solanum lycopersicum
Survey of Genes Involved in Biosynthesis, Transport, and Signaling of Phytohormones with Focus on Solanum lycopersicum. Stefan Simm, et al. Bioinform Biol Insights. 2016;10:185-207. PMC5038615, F6

Pathways of abscisic acid synthesis, transport, and signaling.Notes: (A) Enzymes and intermediate products of the plastidial, endoplasmatic, and cytosolic pathways for abscisic acid production unify to the plastidal production of zeaxanthin (blue) as precursor for abscisic acid (red) synthesis in the cytosol. The storage pathway is catalyzed by BG1 and BG2 as well as by members of the UGT71B gene family. For further details, see text. The arrows are colored according to the species in which the enzymes were found (). The expression of the identified genes in tomato is shown as explained in . Genes coding for enzyme activities not expressed by any orthologue are indicated in gray. (B) Survey and localization of main transporters involved in uptake and intracellular distribution of abscisic acid. (C) The components involved in abscisic acid signaling are represented as interaction scheme.Abbreviations: Proteins: ABA, ABA deficient; VDE1, violaxanthin de-epoxidase; NCED, nine-cis-epoxycarotenoid dioxygenase; CYP707A, cytochrome P450, family 707, subfamily A; UGT71B, UDP-glucosyl transferase 71B; BG, beta-1,3-glucanase; ABCG, ATP-binding casette G25; DTX, detoxification efflux carrier; ABCG, ATP-binding cassette G; AIT, ABA-importing transporter; ABCC1, ATP-binding cassette C; GTG, GPCR-type G protein; GCR, G protein coupled receptor; GPA, G PROTEIN alpha subunit; CCH, conditional chlorina; WRKY, WRKY DNA-binding protein; PYL1, PYR1-like 1, PYR, pyrabactin resistance; RCAR, regulatory component of ABA receptor; SNRK, sucrose nonfermenting 1(SNF1)-related protein kinase; ABI, ABA insensitive; ABF, abscisic acid responsive elements-binding factor.

Automatic matches of the figure's words to Homo sapiens gene names (unchecked): ABI1, CD9, ACSBG1, ABCC1, ABCC2, ABI2
